EC 1.14.14.154: sterol 14alpha-demethylase (BRENDA) (part 6 of 8)
Reaction: a 14alpha-formylsteroid + [reduced NADPH-hemoprotein reductase] + O2 = a DELTA14-steroid + formate + [oxidized NADPH-hemoprotein reductase] + H2O

Yang, J.; Zhang, Q.; Liao, M.; Xiao, M.; Xiao, W.; Yang, S.; Wan, J. Expression and homology modelling of sterol 14alpha-demethylase of Magnaporthe grisea and its interaction with azoles (2009), Pest Manag. Sci., 65, 260-265.
Organisms: Pyricularia grisea
Cofactors: cytochrome P450
Metals and ions: Iron
Inhibitors (-): diniconazole (is the most sensitive fungicide for CYP51, has a stronger affinity for CYP51 than the other fungicides); affinity of the azoles for CYP51 is positively correlated with their hydrophobicity. Amino acid residues Tyr112, Phe120, Phe220, His308 and Phe497 of CYP51, forming a large hydrophobic cavity, are the key residues interacting with azole fungicides; tebuconazole; triadimefon (is the less sensitive fungicide for CYP51, affinity for CYP51 is the weakest); triadimenol (hydrophobicity of triadimenol is reduced by the shortening of the carbon chain and the addition of a polar oxygen atom in comparison with tebuconazole, which may be the cause of the decrease in the affinity of triadimenol compared with tebuconazole)
Function: physiological function (truncated CYP51 is successfully expressed in Escherichia coli, whereas the full-length CYP51 is not)
Molecular weight: 51000 Da (sequence analysis, truncated CYP51)
Cloning: full-length and truncated CYP51 fragments cloned into vector pET30 and expressed in Escherichia coli strain BL21 (DE3) pLysS
Application: drug development (non-conservative Phe497 and Phe220 of CYP51 may be key residues for design of potent specific fungicides for CYP51)
Names used: CYP51; sterol 14alpha-demethylase

Song, X.; Tai, P.; Yan, J.; Xu, B.; Chen, X.; Ouyang, H.; Zhang, M.; Xia, G. Expression and regulation of lanosterol 14alpha-demethylase in mouse embryo and uterus during the peri-implantation period (2008), Reprod. Fertil. Dev., 20, 964-972.
Organisms: Mus musculus
Activators (+): progesterone treatment does not induce expression in the uterus of ovariectomised mice; oestrogen (induces a high level of LDM expression in the uterus of ovariectomised mice)
Function: physiological function (LDM is closely related to mouse embryo implantation and can be upregulated by oestrogen)
Expression: up-regulated (LDM expression is induced in the uterine stroma under artificial decidualisation. Oestrogen, but not progesterone, treatment induces a high level of LDM expression in the uterus of ovariectomised mice)
Source tissue: embryo (is selectively expressed in preimplantation embryos); uterus (during the peri-implantation period, is selectively expressed in the uterine subluminal stroma surrounding the implanting blastocyst on day 5 of pregnancy. High level of LDM expression in the uterus decidua on days 6-8 of pregnancy. Is absent in the uterus on day 5 of pseudopregnancy)
Names used: lanosterol 14alpha-demethylase; LDM

Warrilow, A.G.; Melo, N.; Martel, C.M.; Parker, J.E.; Nes, W.D.; Kelly, S.L.; Kelly, D.E. Expression, purification, and characterization of Aspergillus fumigatus sterol 14-alpha demethylase (CYP51) isoenzymes A and B (2010), Antimicrob. Agents Chemother., 54, 4225-4234.
Organisms: Aspergillus fumigatus, Aspergillus fumigatus Af293
Protein: isozymes CYP51A and CYP51B, i.e. AF51A and AF51B [Aspergillus fumigatus, Aspergillus fumigatus Af293]
Substrates and products: eburicol + [reduced NADPH-hemoprotein reductase] + O2 -> ? (isozymes CYP51A and CYP51B) [Aspergillus fumigatus, Aspergillus fumigatus Af293]; lanosterol + [reduced NADPH-hemoprotein reductase] + O2 -> ? (isozymes CYP51A and CYP51B) [Aspergillus fumigatus, Aspergillus fumigatus Af293]; azole binding properties of purified CYP51A and CYP51B, overview [Aspergillus fumigatus, Aspergillus fumigatus Af293]
Cofactors: heme (two distinct azole binding conformations within the heme prosthetic group of CYP51A) [Aspergillus fumigatus]
Metals and ions: Fe2+ (heme protein) [Aspergillus fumigatus]
KM: the binding of azoles, with the exception of fluconazole, to CYP51B is tight, with the Kd values for clotrimazole, itraconazole, posaconazole, and voriconazole being 0.00021, 0.00006, 0.00012, and 0.00042 mM, respectively, and 0.004 m for fluconazole [Aspergillus fumigatus]; 0.0031 mM for lanosterol (isozyme CYP51A, pH not specified in the publication, temperature not specified in the publication) [Aspergillus fumigatus]; 0.0041 mM for eburicol (isozyme CYP51A, pH not specified in the publication, temperature not specified in the publication) [Aspergillus fumigatus]; 0.0086 mM for lanosterol (isozyme CYP51B, pH not specified in the publication, temperature not specified in the publication) [Aspergillus fumigatus]; 0.0226 mM for eburicol (isozyme CYP51B, pH not specified in the publication, temperature not specified in the publication) [Aspergillus fumigatus]
Function: an intrinsic azole fluconazole resistance is observed in Aspergillus fumigatus [Aspergillus fumigatus]
Localisation: membrane [Aspergillus fumigatus]
Stability: the dithionite-reduced CO-P450 complex for purified recombinant CYP51A is unstable, rapidly denaturing to inactive P420, in marked contrast to purified recombinant CYP51B, where the CO-P450 complex is stable [Aspergillus fumigatus]
Cloning: CYP51A and CYP51B, sequence comparisons and phylogenetic tree of fungal CYP51 proteins, expression of isozymes CYP51A and CYP51B in Escherichia coli [Aspergillus fumigatus]
Purification: recombinant isozymes CYP51A and CYP51B from Escherichia coli, the dithionite-reduced CO-P450 complex for CYP51A is unstable, rapidly denaturing to inactive P420, in marked contrast to CYP51B, where the CO-P450 complex is stable [Aspergillus fumigatus]
Names used: CYP51 [Aspergillus fumigatus]; Cyp51A [Aspergillus fumigatus]; CYP51B [Aspergillus fumigatus]; sterol 14-alpha demethylase [Aspergillus fumigatus]

Martel, C.M.; Parker, J.E.; Warrilow, A.G.; Rolley, N.J.; Kelly, S.L.; Kelly, D.E. Complementation of a Saccharomyces cerevisiae ERG11/CYP51 (sterol 14alpha-demethylase) doxycycline-regulated mutant and screening of the azole sensitivity of Aspergillus fumigatus isoenzymes CYP51A and CYP51B (2010), Antimicrob. Agents Chemother., 54, 4920-4923.
Organisms: Aspergillus fumigatus
Protein: isoenzymes CYP51A and CYP51B
Cloning: expression of isoenzymes CYP51A and CYP51B in the Saccharomyces cerevisiae mutant strain YUG37-erg11, wherein native ERG11/CYP51 expression is controlled using a doxycycline-regulatable promoter. Aspergillus fumigatus CYP51A and CYP51B both complement Saccharomyces cerevisiae sterol 14alpha-demethylase function with comparable efficiency. In the presence of doxycycline, recombinant YUG37-pcyp51A and YUG37-pcyp51B yeasts are able to synthesize ergosterol and grow, a control strain harboring reverse-oriented cyp51A cannot. YUG37-pcyp51A and YUG37-pcyp51B constructs show identical sensitivity to itraconazole, posaconazole, clotrimazole, voriconazole, and fluconazole
Names used: Cyp51A; CYP51B; sterol 14alpha-demethylase

Cools, H.J.; Parker, J.E.; Kelly, D.E.; Lucas, J.A.; Fraaije, B.A.; Kelly, S.L. Heterologous expression of mutated eburicol 14alpha-demethylase (CYP51) proteins of Mycosphaerella graminicola to assess effects on azole fungicide sensitivity and intrinsic protein function (2010), Appl. Environ. Microbiol., 76, 2866-2872.
Organisms: Zymoseptoria tritici, Zymoseptoria tritici IPO323
Protein: gene CYP51 [Zymoseptoria tritici, Zymoseptoria tritici IPO323]
Localisation: microsome [Zymoseptoria tritici]
Variants: I381V (site-directed mutagenesis, the mutant enzyme does not complement the CYP-deficient Saccharomyces cerevisiae mutant strain YUG37:erg11) [Zymoseptoria tritici]; I381V/Y459D/Y461H (site-directed mutagenesis, the mutant enzyme does partially complement the CYP-deficient Saccharomyces cerevisiae mutant strain YUG37:erg11) [Zymoseptoria tritici]; L50S (site-directed mutagenesis, the mutant enzyme does not complement the CYP-deficient Saccharomyces cerevisiae mutant strain YUG37:erg11) [Zymoseptoria tritici]; construction of the deletion mutant DELTAY459/G460 [Zymoseptoria tritici]; Y459D (site-directed mutagenesis, the mutant enzyme does not complement the CYP-deficient Saccharomyces cerevisiae mutant strain YUG37:erg11) [Zymoseptoria tritici]; Y461H (site-directed mutagenesis, the mutant enzyme does not complement the CYP-deficient Saccharomyces cerevisiae mutant strain YUG37:erg11) [Zymoseptoria tritici]
Cloning: expression of wild-type and mutant MgCYP51 variants in a Saccharomyces cerevisiae mutant strain YUG37:erg11 carrying a doxycycline-regulatable tetO7-CYC promoter controlling native CYP51 expression. The wild-type MgCYP51 protein complements the function of the orthologous protein in the yeast, while mutants L50S, Y459D, and Y461H do not, only mutant I381V/Y459D/Y461H partially restores the activity of the yeast mutant [Zymoseptoria tritici]
Names used: CYP51 [Zymoseptoria tritici]; eburicol 14alpha-demethylase [Zymoseptoria tritici]

Petushkova, N.; Lisitsa, A.; Pozdnev, V.; Karuzina, I. A fluorometric method for determination of catalytic activity of CYP51b1 (sterol 14alpha-demethylase) with coumarin derivatives (2010), Biochemistry (Moscow) Suppl. B, 4, 104-106.
Organisms: Mycobacterium tuberculosis
Natural substrates and products: lanosterol + [reduced NADPH-hemoprotein reductase] + O2 -> ?
Substrates and products: CYP51b1 shows activity with coumarin derivatives as substrates, e.g. with 7-ethoxycoumarin, 4-methyl-7-hydroxycoumarin, 4-methyl-7-aminocoumarin, and 7-aminocoumarin-4-acetic acid, that are competitive to lanosterol. In the model system for assay of CYP51b1 activity, a flavin domain of the cytochrome P450BM-3, BMR, from Bacillus megaterium may serve as the electron donor, overview
Inhibitors (-): itraconazole; ketoconazole; development of a simple, highly sensitive and accurate method for screening of sterol 14alpha-demethylase inhibitors, overview
KM: the enzyme shows a Michaelis-Menten kinetic mechanism, overview
Temperature optimum: 30 °C (assay at)
Names used: CYP51b1; sterol 14alpha-demethylase

Lee, C.H.; Hsu, K.H.; Wang, S.Y.; Chang, T.T.; Chu, F.H.; Shaw, J.F. Cloning and characterization of the lanosterol 14alpha-demethylase gene from Antrodia cinnamomea (2010), J. Agric. Food Chem., 58, 4800-4807.
Organisms: Taiwanofungus camphoratus, Taiwanofungus camphoratus TFRIB 470
Protein: CYP51 (A8DBU6) (i.e. Antrodia camphorata, gene CYP51) [Taiwanofungus camphoratus, Taiwanofungus camphoratus TFRIB 470]
Substrates and products: lanosterol + [reduced NADPH-hemoprotein reductase] + O2 -> 4,4-dimethylcholesta-8,14,24-trienol + formate + [oxidized NADPH-hemoprotein reductase] + H2O [Taiwanofungus camphoratus, Taiwanofungus camphoratus TFRIB 470]
Inhibitors (-): itraconazole (a fungicide that targets CYP51 and as an inhibitor causes the accumulation of lanosterol and reduced ergosterol biosynthesis in fungi, also induces AcCYP51 expression after 24 h of treatment) [Taiwanofungus camphoratus]
Function: metabolism (sterol 14alpha-demethylase is one of the key enzymes for sterol biosynthesis in fungi) [Taiwanofungus camphoratus]
Expression: up-regulated (transcription of AcCYP51 increases in various culture conditions including adding squalene, lanosterol, itroconazole, and oleic acid as inducers. Itroconazol, a fungicide that targets CYP51 and as an inhibitor causes the accumulation of lanosterol and reduced ergosterol biosynthesis in fungi, also induces AcCYP51 expression after 24 h of treatment) [Taiwanofungus camphoratus]
Source tissue: expression analysis at different developmental and growth stages, overview [Taiwanofungus camphoratus]
Subunits: x * 87900, full-length recombinant GST-tagged enzyme, SDS-PAGE, x * 84600, mature recombinant GST-tagged enzyme, SDS-PAGE, x * 61900, about, sequence calculation [Taiwanofungus camphoratus]
Molecular weight: 61900 Da (x * 87900, full-length recombinant GST-tagged enzyme, SDS-PAGE, x * 84600, mature recombinant GST-tagged enzyme, SDS-PAGE, x * 61900, about, sequence calculation) [Taiwanofungus camphoratus]; 84600 Da (x * 87900, full-length recombinant GST-tagged enzyme, SDS-PAGE, x * 84600, mature recombinant GST-tagged enzyme, SDS-PAGE, x * 61900, about, sequence calculation) [Taiwanofungus camphoratus]; 87900 Da (x * 87900, full-length recombinant GST-tagged enzyme, SDS-PAGE, x * 84600, mature recombinant GST-tagged enzyme, SDS-PAGE, x * 61900, about, sequence calculation) [Taiwanofungus camphoratus]
pH optimum: 7.4 (assay at) [Taiwanofungus camphoratus]
Temperature optimum: 37 °C (assay at) [Taiwanofungus camphoratus]
pI: 6.12 (sequence calculation) [Taiwanofungus camphoratus]
Cloning: gene CYP51, DNA and amino acid sequence determination and analysis, functional expression as GST-tagged enzyme in Escherichia coli [Taiwanofungus camphoratus]
Names used: CYP51 [Taiwanofungus camphoratus]; lanosterol 14alpha-demethylase [Taiwanofungus camphoratus]

Lepesheva, G.I.; Hargrove, T.Y.; Anderson, S.; Kleshchenko, Y.; Furtak, V.; Wawrzak, Z.; Villalta, F.; Waterman, M.R. Structural insights into inhibition of sterol 14alpha-demethylase in the human pathogen Trypanosoma cruzi (2010), J. Biol. Chem., 285, 25582-25590.
Organisms: Trypanosoma cruzi
Protein: CYP51 (Q7Z1V1) (gene CYP51)
Inhibitors (-): (R)-4'-chloro-N-(1-(2,4-dichlorophenyl)-2-(1H-imidazol-1-yl)ethyl)biphenyl-4-carboxamide VNF, complexes CYP51, binding structure, overview; fluconazole complexes CYP51, binding structure, overview; posaconazole complexes CYP51, binding structure, overview
Crystal structure: purified recombinant C-terminally His-tagged enzyme, for crystallization purposes, the N-terminal transmembrane domain upstream of Pro32 is replaced with MAKKTSSKGKL- in the construct used for co-crystallization with fluconazole and (R)-4'-chloro-N-(1-(2,4-dichlorophenyl)-2-(1H-imid-azol-1-yl)ethyl)biphenyl-4-carboxamide, and with MAKKT-(5'-ATGGTCAAGAAAACG-3') in the complex with posaconazole, hanging drop vapour diffusion method, 25°C, from 0.260 mM cytochrome P450 solution in 20 mM potassium phosphate buffer, pH 7.2, containing 200 mM NaCl, 0.1 mM EDTA,10% glycerol, and 0.048mMn-tridecyl-beta-D-maltoside preincubated with 1.2fold molar excess of posaconazole, or (R)-4'-chloro-N-(1-(2,4-dichlorophenyl)-2-(1H-imid-azol-1-yl)ethyl)biphenyl-4-carboxamide, and 2-fold molar excess of fluconazole against an equal volume of well solution containing 0.2 M potassium formate, pH 7.2, or 0.2 M sodium formate, pH 7.4, in the case of (R)-4'-chloro-N-(1-(2,4-dichlorophenyl)-2-(1H-imid-azol-1-yl)ethyl)biphenyl-4-carboxamide, and 15% w/v PEG 3550, X-ray diffraction structure determination and analysis, modelling
Cloning: expression of C-terminally His-tagged wild-type and mutant enzymes
Purification: recombinant C-terminally His-tagged wild-type and mutant enzymes by nickel affinity chromatography and gel filtration
Names used: 14DM; CYP51; sterol 14alpha-demethylase; TC14DM

Cools, H.J.; Mullins, J.G.; Fraaije, B.A.; Parker, J.E.; Kelly, D.E.; Lucas, J.A.; Kelly, S.L. Impact of recently emerged sterol 14alpha-demethylase (CYP51) variants of Mycosphaerella graminicola on azole fungicide sensitivity (2011), Appl. Environ. Microbiol., 77, 3830-3837.
Organisms: Zymoseptoria tritici
Inhibitors (-): epoxiconazole; prochlorazole; Propiconazole; prothioconazole; tebuconazole; triadimenol
Variants: D134G (the mutation significantly impacts azole sensitivity); S524T (the mutation confers decreased sensitivity to azole fungicides including epoxiconazole and prothioconazole); S524T (the mutation significantly impacts azole sensitivity); S524T/Y461S (the mutations confer decreased sensitivity to azole fungicides including epoxiconazole and prothioconazole); V136A (the mutation significantly impacts azole sensitivity); Y137F (the mutation confers greatest decrease in sensitivity to the azole fungicide triadimenol); Y137F/V136A (the mutation significantly impacts azole sensitivity); Y461S (the mutation significantly impacts azole sensitivity)
Cloning: expressed in Saccharomyces cerevisiae mutant strain YUG37::erg11
Names used: CYP51

Park, H.G.; Lee, I.S.; Chun, Y.J.; Yun, C.H.; Johnston, J.B.; Montellano, P.R.; Kim, D. Heterologous expression and characterization of the sterol 14alpha-demethylase CYP51F1 from Candida albicans (2011), Arch. Biochem. Biophys., 509, 9-15.
Organisms: Candida albicans, Candida albicans ATCC MYA-2876
Protein: ERG11 (P10613) [Candida albicans, Candida albicans ATCC MYA-2876]
Substrates and products: lanosterol + [reduced NADPH-hemoprotein reductase] + O2 -> 4,4-dimethylcholesta-8,14,24-trien-3-ol + [oxidized NADPH-hemoprotein reductase] + H2O [Candida albicans, Candida albicans ATCC MYA-2876]
Cofactors: heme [Candida albicans]
Inhibitors (-): econazole [Candida albicans]; fluconazole [Candida albicans]; itraconazole [Candida albicans]; ketoconazole [Candida albicans]
Variants: D116E (the azole Kd value of the mutant enzyme is little altered compared to the wild type enzyme) [Candida albicans]; F105L (the azole Kd value of the mutant enzyme is little altered compared to the wild type enzyme) [Candida albicans]; R467K (the azole Kd value of the mutant enzyme is little altered compared to the wild type enzyme) [Candida albicans]; Y132H (the azole Kd value of the mutant enzyme is clearly altered compared to the wild type enzyme) [Candida albicans]
Subunits: x * 61500, SDS-PAGE [Candida albicans]
Molecular weight: 61500 Da (x * 61500, SDS-PAGE) [Candida albicans]
Cloning: expressed in Escherichia coli DH5alpha cells [Candida albicans]
Purification: Ni-NTA column chromatography, and gel filtration [Candida albicans]
Names used: CYP51F1 [Candida albicans]; lanosterol 14alpha-demethylase [Candida albicans]

Mukha, D.V.; Feranchuk, S.I.; Gilep, A.A.; Usanov, S.A. Molecular modeling of human lanosterol 14alpha-demethylase complexes with substrates and their derivatives (2011), Biochemistry, 76, 175-185.
Organisms: Homo sapiens
Protein: CYP51A1 (Q16850)
Natural substrates and products: 24,25-dihydrolanosterol + [reduced NADPH-hemoprotein reductase] + O2 -> 24,25-dihydro-4,4-dimethyl-5alpha-cholesta-8,14,24-trien-3beta-ol + formate + [oxidized NADPH-hemoprotein reductase] + H2O; lanosterol + [reduced NADPH-hemoprotein reductase] + O2 -> 4,4-dimethylcholesta-8,14,24-trien-3-ol + [oxidized NADPH-hemoprotein reductase] + H2O; obtusifoliol + [reduced NADPH-hemoprotein reductase] + O2 -> 4alpha-methyl-5alpha-ergosta-8,14,24(28)-trien-3beta-ol + formate + [oxidized NADPH-hemoprotein reductase] + H2O
Function: metabolism (CYP51A1 is involved in the cholesterol biosynthesis pathway)
Variants: F145A (the mutation leads to a serious weakening of steroid ligand binding); I383A (the mutation leads to a serious weakening of steroid ligand binding); R388A (the mutation leads to a serious weakening of steroid ligand binding); V149A (the mutation leads to a serious weakening of steroid ligand binding); Y137A (the mutation leads to a serious weakening of steroid ligand binding)
Names used: CYP51A1; lanosterol 14alpha-demethylase

Yan, X.; Ma, W.; Li, Y.; Wang, H.; Que, Y.; Ma, Z.; Talbot, N.; Wang, Z. A sterol 14alph-demethylase is required for conidiation, virulence and for mediating sensitivity to sterol demethylation inhibitors by the rice blast fungus Magnaporthe oryzae (2011), Fungal Genet. Biol., 48, 144-153.
Organisms: Pyricularia oryzae, Pyricularia oryzae Guy11
Natural substrates and products: lanosterol + [reduced NADPH-hemoprotein reductase] + O2 -> 4,4-dimethylcholesta-8,14,24-trien-3-ol + [oxidized NADPH-hemoprotein reductase] + H2O [Pyricularia oryzae, Pyricularia oryzae Guy11]
Function: malfunction (deletion mutants of CYP51A are morphologically indistinguishable from the isogenic wild type strain in vegetative culture, but are impaired in both conidiation and virulence. The deletion of isoform CYP51B does not result in any obvious phenotypic changes. The deletion mutant DELTAcyp51A is also highly sensitive to sterol demethylation inhibitor fungicides, while DELTAcyp51B mutants are unchanged in their sensitivity to these fungicides.) [Pyricularia oryzae]; physiological function (isoform CYP51A is required for conidiation, virulence and for mediating sensitivity to sterol demethylation inhibitors by Magnaporthe oryzae. Isoform CYP51A is expressed at low levels during vegetative growth, conidiation and appressorium formation) [Pyricularia oryzae]
Expression: up-regulated (expression of both isoform CYP51A and CYP51B is significantly induced by exposure to sterol demethylation inhibitor fungicides tebuconazole, propiconazole, and prochloraz) [Pyricularia oryzae]
Localisation: cytoplasm (isoform Cyp51A) [Pyricularia oryzae]
Source tissue: conidium [Pyricularia oryzae]; hypha [Pyricularia oryzae]
Names used: Cyp51A (isoform) [Pyricularia oryzae]; CYP51B (isoform) [Pyricularia oryzae]; lanosterol 14alpha-demethylase [Pyricularia oryzae]

Hargrove, T.Y.; Wawrzak, Z.; Liu, J.; Nes, W.D.; Waterman, M.R.; Lepesheva, G.I. Substrate preferences and catalytic parameters determined by structural characteristics of sterol 14alpha-demethylase (CYP51) from Leishmania infantum (2011), J. Biol. Chem., 286, 26838-26848.
Organisms: Leishmania infantum
Protein: LINJ_11_1100 (A2TEF2)
Natural substrates and products: 14alpha-methylzymosterol + [reduced NADPH-hemoprotein reductase] + O2 -> ?; lanosterol + [reduced NADPH-hemoprotein reductase] + O2 -> 4,4-dimethylcholesta-8,14,24-trien-3-ol + [oxidized NADPH-hemoprotein reductase] + H2O (i.e. lanosta-8,24-dien-3beta-ol); norlanosterol + [reduced NADPH-hemoprotein reductase] + O2 -> ? (i.e. 4alpha,14alpha-dimethylcholesta-8,24-dien-3beta-ol); obtusifoliol + [reduced NADPH-hemoprotein reductase] + O2 -> 4alpha-methyl-5alpha-ergosta-8,14,24(28)-trien-3beta-ol + formate + [oxidized NADPH-hemoprotein reductase] + H2O (i.e. 4alpha,14alpha-dimethyl-5'-ergosta-8,24(24')-dien-3beta-ol)
Substrates and products: 24,25-dihydrolanosterol + [reduced NADPH-hemoprotein reductase] + O2 -> ? (i.e. anosta-8-en-3ebta-ol); eburicol + [reduced NADPH-hemoprotein reductase] + O2 -> ? (i.e. 24-methylenelanosta-8-en-3beta-ol)
Inhibitors (-): fluconazole (the inhibitor not only replaces the substrate in the enzyme active site but most likely displaces the CO from the iron coordination sphere)
KM: 0.00911 mM for 14alpha-methylzymosterol (at pH 7.4 and 37°C); 0.01131 mM for obtusifoliol (at pH 7.4 and 37°C); 0.01204 mM for lanosterol (at pH 7.4 and 37°C); 0.01852 mM for norlanosterol (at pH 7.4 and 37°C)
Subunits: x * 54000, calculated from amino acid sequence
Molecular weight: 54000 Da (x * 54000, calculated from amino acid sequence)
pI: 7.7 (calculated from amino acid sequence)
Crystal structure: hanging drop vapor diffusion method, using 0.1 M Tris-HCl, pH 8.0, and 9% (w/v) PEG 6000
Cloning: expressed in Escherichia coli
Names used: CYP51

Emami, S.; Banipoulad, T.; Irannejad, H.; Foroumadi, A.; Falahati, M.; Ashrafi-Khozani, M.; Sharifynia, S. Imidazolylchromanones containing alkyl side chain as lanosterol 14alpha-demethylase inhibitors: synthesis, antifungal activity and docking study (2014), J. Enzyme Inhib. Med. Chem., 29, 263-271.
Organisms: Mycobacterium tuberculosis, Mycobacterium tuberculosis H37Rv
Protein: cyp51 (P9WPP9) [Mycobacterium tuberculosis, Mycobacterium tuberculosis H37Rv]
Natural substrates and products: lanosterol + [reduced NADPH-hemoprotein reductase] + O2 -> 4,4-dimethylcholesta-8,14,24-trien-3-ol + [oxidized NADPH-hemoprotein reductase] + H2O [Mycobacterium tuberculosis, Mycobacterium tuberculosis H37Rv]
Inhibitors (-): (Z)-2,3-dihydro-3-(1H-imidazol-1-yl)-2-(1-butyl)-4H-1-benzopyran-4-one oxime [Mycobacterium tuberculosis]; (Z)-trans-2,3-dihydro-3-(1H-imidazol-1-yl)-2-(1-pentyl)-4H-1-benzopyran-4-one oxime [Mycobacterium tuberculosis]; fluconazole [Mycobacterium tuberculosis]; miconazole [Mycobacterium tuberculosis]; trans-2,3-dihydro-3-(1H-imidazol-1-yl)-2-(1-heptyl)-4H-1-benzopyran-4-one nitrate [Mycobacterium tuberculosis]; trans-2,3-dihydro-3-(1H-imidazol-1-yl)-2-(1-hexyl)-4H-1-benzopyran-4-one nitrate [Mycobacterium tuberculosis]; trans-2,3-dihydro-3-(1H-imidazol-1-yl)-2-(1-pentyl)-4H-1-benzopyran-4-one nitrate [Mycobacterium tuberculosis]
Crystal structure: in complex with fluconazole [Mycobacterium tuberculosis]
Names used: CYP51 [Mycobacterium tuberculosis]; lanosterol 14alpha-demethylase [Mycobacterium tuberculosis]

Alvarez-Rueda, N.; Fleury, A.; Morio, F.; Pagniez, F.; Gastinel, L.; Le Pape, P. Amino acid substitutions at the major insertion loop of Candida albicans sterol 14alpha-demethylase are involved in fluconazole resistance (2011), PLoS ONE, 6, e21239.
Organisms: Candida albicans
Natural substrates and products: lanosterol + [reduced NADPH-hemoprotein reductase] + O2 -> 4,4-dimethylcholesta-8,14,24-trien-3-ol + [oxidized NADPH-hemoprotein reductase] + H2O
Inhibitors (-): fluconazole
Variants: K143R (the mutant shows a sustained capacity for producing ergosterol, even in the presence of fluconazole); V456I (the mutation leads to an 8fold increase in fluconazole minimal inhibitory concentrations of Pichia pastoris mutants compared to the wild type controls. The mutant shows a sustained capacity for producing ergosterol, even in the presence of fluconazole); Y447H (the mutation leads to an 8fold increase in fluconazole minimal inhibitory concentrations of Pichia pastoris mutants compared to the wild type controls. The mutant shows a sustained capacity for producing ergosterol, even in the presence of fluconazole)
Subunits: x * 56000, SDS-PAGE
Molecular weight: 56000 Da (x * 56000, SDS-PAGE)
Cloning: expressed in Escherichia coli TOP10F cells and in Pichia pastoris cells
Names used: 14alpha-demethylase; CYP51; Erg11p

Park, J.W.; Byrd, A.; Lee, C.M.; Morgan, E.T. Nitric oxide stimulates cellular degradation of human CYP51A1, the highly conserved lanosterol 14alpha-demethylase (2017), Biochem. J., 474, 3241-3252 .
Organisms: Homo sapiens
Protein: CYP51A1 (Q16850)
Inhibitors (-): nitric oxide (in Huh7 human hepatoma cells, treatment with nitric oxide donors causes rapid post-translational down-regulation of the enzyme)
Function: metabolism (the enzyme is required for synthesis of cholesterol and other sterols in mammals)
Source tissue: Huh-7 cell
Names used: CYP51A1; lanosterol 14alpha-demethylase

Morrison, A.; Goldstone, J.; Lamb, D.; Kubota, A.; Lemaire, B.; Stegeman, J. Identification, modeling and ligand affinity of early deuterostome CYP51s, and functional characterization of recombinant zebrafish sterol 14alpha-demethylase (2014), Biochim. Biophys. Acta, 1840, 1825-1836 .
Organisms: Danio rerio
Substrates and products: lanosterol + [reduced NADPH-hemoprotein reductase] + O2 -> ?
Inhibitors (-): ketoconazole; Propiconazole
Source tissue: intestine
Cloning: expression in Escherichia coli
Names used: CYP51; cytochrome P450 51; P45014DM

Emami, S.; Tavangar, P.; Keighobadi, M. An overview of azoles targeting sterol 14?-demethylase for antileishmanial therapy (2017), Eur. J. Med. Chem., 135, 241-259 .
Organisms: Leishmania infantum, Leishmania major, Leishmania mexicana
Protein: LINJ_11_1100 (A2TEF2) [Leishmania infantum]
Substrates and products: 14alpha-methylzymosterol + [reduced NADPH-hemoprotein reductase] + O2 -> ? [Leishmania mexicana, Leishmania infantum]; lanosterol + [reduced NADPH-hemoprotein reductase] + O2 -> ? [Leishmania mexicana, Leishmania infantum]; obtusifoliol + [reduced NADPH-hemoprotein reductase] + O2 -> ? [Leishmania mexicana, Leishmania infantum]
Inhibitors (-): 2,2-dimethyl-1,3-dichloropropane (i.e.D0870) [Leishmania infantum, Leishmania major, Leishmania mexicana]; 3-(alpha-imidazolylbenzyl)indole [Leishmania infantum, Leishmania major, Leishmania mexicana]; 3-(alpha-triazolylbenzyl)indole [Leishmania infantum, Leishmania major, Leishmania mexicana]; bifonazole [Leishmania infantum, Leishmania major, Leishmania mexicana]; clotrimazole [Leishmania infantum, Leishmania major, Leishmania mexicana]; econazole [Leishmania infantum, Leishmania major, Leishmania mexicana]; fluconazole [Leishmania infantum, Leishmania major, Leishmania mexicana]; itraconazole [Leishmania infantum, Leishmania major, Leishmania mexicana]; ketoconazole [Leishmania infantum, Leishmania major, Leishmania mexicana]; meglumine antimoniate [Leishmania infantum, Leishmania major, Leishmania mexicana]; miconazole [Leishmania infantum, Leishmania major, Leishmania mexicana]; posaconazole [Leishmania infantum, Leishmania major, Leishmania mexicana]; voriconazole [Leishmania infantum, Leishmania major, Leishmania mexicana]
IC50: 0.00281 mM for clotrimazole (pH and temperature not specified in the publication) [Leishmania infantum]; 0.0044 mM for 3-(alpha-imidazolylbenzyl)indole (pH and temperature not specified in the publication, axenic amastigotes) [Leishmania mexicana]; 0.00536 mM for econazole (pH and temperature not specified in the publication) [Leishmania infantum]; 0.00897 mM for bifonazole (pH and temperature not specified in the publication) [Leishmania infantum]
Function: malfunction (inactivation of the enzyme in promastigotes results in disruption of the membrane stability, increase of membrane fluidity, failure to maintain lipid rafts, and hypersensitivity to heat stress along with altered morphology and cytokinesis defect. The effect deletion on lipid composition and sterol biosynthesis is a complete loss of ergostane-based sterols (5-dehydroepisterol, ergosterol, and episterol) and accumulation of toxic 14-methylated sterols) [Leishmania mexicana, Leishmania major, Leishmania infantum]; physiological function (the enzyme is required for effective survival, normal proliferation and infectivity of Leishmania major parasites in the mammalian host. The enzyme is not required for promastigote survival or proliferation, but it is involved in the control of cell shape, differentiation, and division) [Leishmania mexicana, Leishmania major, Leishmania infantum]
Source tissue: amastigote [Leishmania mexicana, Leishmania major, Leishmania infantum]; promastigote [Leishmania mexicana, Leishmania major, Leishmania infantum]
Application: medicine (the chemotherapy of leishmaniasis is a serious problem in the field of neglected tropical diseases. Since the biosynthesis of specific sterols is vital for effective survival, normal proliferation and infectivity of Leishmania parasites, the sterol 14alpha-demethylase inhibitors obtained from azole antifungal drug discovery programs can be used in antileishmanial therapy) [Leishmania mexicana, Leishmania major, Leishmania infantum]; pharmacology (the chemotherapy of leishmaniasis is a serious problem in the field of neglected tropical diseases. Since the biosynthesis of specific sterols is vital for effective survival, normal proliferation and infectivity of Leishmania parasites, the sterol 14alpha-demethylase inhibitors obtained from azole antifungal drug discovery programs can be used in antileishmanial therapy) [Leishmania mexicana, Leishmania major, Leishmania infantum]

Borcea, A.; Marc, G.; Pirnau, A.; Vlase, L.; Ionut, I.; Tiperciuc, B.; Oniga, O. Synthesis and molecular docking study of some new 1,4-phenylene-bisthiazoles as fungal lanosterol 14alpha-demethylase inhibitors (2017), Farmacia, 65, 683-689 .
Organisms: Candida albicans SC5314
Protein: ERG11 (P10613)
Inhibitors (-): 1-(4-methyl-2-(4-(2-methylthiazol-4-yl)phenyl)thiazol-5-yl)ethanone (the compounds is predicted to be a non-competitive inhibitor of the enzyme by molecular docking study); 2-hydroxy-5-(2-(4-(2-methylthiazol-4-yl)phenyl)thiazol-4-yl)benzamide (the compounds is predicted to be a non-competitive inhibitor of the enzyme by molecular docking study); 2-methyl-4-(4-(4-(naphthalen-1-yl)thiazol-2-yl)phenyl)-thiazole (the compounds is predicted to be a non-competitive inhibitor of the enzyme by molecular docking study); 2-methyl-4-(4-(4-phenylthiazol-2-yl)phenyl)thiazole (the compounds is predicted to be a non-competitive inhibitors of the enzyme by molecular docking study); 4-(2-(4-(2-methylthiazol-4-yl)phenyl)thiazol-4-yl)-benzonitrile (the compounds is predicted to be a non-competitive inhibitor of the enzyme by molecular docking study); 4-(4-chlorophenyl)-2-(4-(2-methylthiazol-4-yl)phenyl)-thiazole (the compounds is predicted to be a non-competitive inhibitor of the enzyme by molecular docking study); 4-(4-methoxyphenyl)-2-(4-(2-methylthiazol-4-yl)-phenyl)thiazole (the compounds is predicted to be a non-competitive inhibitor of the enzyme by molecular docking study); 4-(chloromethyl)-2-(4-(2-methylthiazol-4-yl)phenyl)-thiazole (the compounds is predicted to be a non-competitive inhibitor of the enzyme by molecular docking study); ethyl 2-(2-(4-(2-methylthiazol-4-yl)phenyl)thiazol-4-yl)acetate (the compounds is predicted to be a non-competitive inhibitor of the enzyme by molecular docking study); ethyl 4-methyl-2-(4-(2-methylthiazol-4-yl)phenyl)-thiazole-5-carboxylate (the compounds is predicted to be a non-competitive inhibitor of the enzyme by molecular docking study)